MNXR198228: UDP-glucose:anthocyanidin 3-O-D-glucosyltransferase

Reaction: UDP (MNXM1102128) + Pelargonidin 3-glucoside (MNXM1368464) = UDP-alpha-D-glucose (MNXM1364019) + Pelargonidin (MNXM1369124)
Mass and charge balanced.
Compounds:
- UDP (MNXM1102128; chebi:58223), C9H11N2O12P2, charge -3, SMILES O=C1C=CN([C@@H]2O[C@H](COP(=O)([O-])OP(=O)([O-])[O-])[C@@H](O)[C@H]2O)C(=O)N1
- Pelargonidin 3-glucoside (MNXM1368464; seedM:cpd08919), C21H20O10, charge 0, SMILES O=C1C=C(O)C=C2OC(C3=CC=C(O)C=C3)=C(O[C@@H]3O[C@H](CO)[C@@H](O)[C@H](O)[C@H]3O)C=C12
- UDP-alpha-D-glucose (MNXM1364019; chebi:58885), C15H22N2O17P2, charge -2, SMILES O=C1C=CN([C@@H]2O[C@H](COP(=O)([O-])OP(=O)([O-])O[C@H]3O[C@H](CO)[C@@H](O)[C@H](O)[C@H]3O)[C@@H](O)[C@H]2O)C(=O)N1
- Pelargonidin (MNXM1369124; seedM:cpd03501), C15H9O5, charge -1, SMILES O=C1C=C([O-])C2=CC(=O)C(C3=CC=C(O)C=C3)OC2=C1
EC numbers: 2.4.1.115 (anthocyanidin 3-O-glucosyltransferase)

The same reaction in each source database:
- ModelSEED rxn04389 (UDP-glucose:anthocyanidin 3-O-D-glucosyltransferase; R06534): UDP-glucose + Pelargonidin = UDP + Pelargonidin 3-glucoside
- ModelSEED rxn20506 (PELUDP-RXN.c): Pelargonidin + UDP-GLUCOSE = UDP + Pelargonidin 3-glucoside
